MNXR137075: Decanoic acid transport via proton symport

Reaction: PMF [side 1] + decanoate [side 1] = PMF [side 2] + decanoate [side 2]
Mass and charge balanced. Transport between compartments.

The same reaction in each source database:
- ModelSEED rxn12556 (Decanoic acid transport via proton symport): H+ [outside] + Decanoate [outside] = H+ [inside] + Decanoate [inside]
